RASGRP1 (Homo sapiens): relations recorded in NCI Pathway Interaction Database
Pathway Commons derived these pairs by rule from the database's reactions. Any PMIDs belong to those reactions, and may not test the pair.

RASGRP1 changes the state of RRAS [PMID 9228027, 10777492, 10835426, 10918068, 12782630, 14988412 and 3 more].